Reaction: 3 H(+) + 7-methyloctanoic acid + ATP + CoA = ADP + 7-methyloctanoyl-CoA + phosphate
Mass and charge balanced.
Compounds:
- H(+) (MNXM1; mnx:PROTON), H, charge 1, SMILES [H+]
- 7-methyloctanoic acid (MNXM39152; chebi:37108), C9H18O2, charge 0, SMILES CC(C)CCCCCC(=O)O
- ATP (MNXM3; chebi:30616), C10H12N5O13P3, charge -4, SMILES NC1=NC=NC2=C1N=CN2[C@@H]1O[C@H](COP(=O)([O-])OP(=O)([O-])OP(=O)([O-])[O-])[C@@H](O)[C@H]1O
- CoA (MNXM727276; chebi:57287), C21H32N7O16P3S, charge -4, SMILES CC(C)(COP(=O)([O-])OP(=O)([O-])OC[C@H]1O[C@@H](N2C=NC3=C2N=CN=C3N)[C@H](O)[C@@H]1OP(=O)([O-])[O-])[C@@H](O)C(=O)NCCC(=O)NCCS
- ADP (MNXM40333; chebi:456216), C10H12N5O10P2, charge -3, SMILES NC1=NC=NC2=C1N=CN2[C@@H]1O[C@H](COP(=O)([O-])OP(=O)([O-])[O-])[C@@H](O)[C@H]1O
- 7-methyloctanoyl-CoA (MNXM746270; chebi:140734), C30H52N7O17P3S, charge 0, SMILES CC(C)CCCCCC(=O)SCCNC(=O)CCNC(=O)[C@H](O)C(C)(C)COP(=O)(O)OP(=O)(O)OC[C@H]1O[C@@H](N2C=NC3=C2N=CN=C3N)[C@H](O)[C@@H]1OP(=O)(O)O
- phosphate (MNXM9; chebi:43474), HO4P, charge -2, SMILES [H]OP(=O)([O-])[O-]

The same reaction in each source database:
- MetaCyc: 7-methyloctanoate + coenzyme A + ATP => 7-methyloctanoyl-CoA + ADP + phosphate

Names: long-chain-fatty-acid--CoA ligase
EC numbers: 6.2.1.3 (long-chain-fatty-acid--CoA ligase)
Source identifiers: MetaCyc RXN-21446
MetaNetX MNXR193136
